Spnb2: innate immunity interactions
Curated in InnateDB. Organism: Mus musculus.

Eed physically associates with Spnb2 (Sptbn1) (physical association). coimmunoprecipitation, stem cell, embryo, PMID 24457600